Caption: Sensing of noxious extracytoplasmic stress by the bacteria envelope of Yersinia. The molecular basis for the activation of four prominent extracytoplasmic stress sensing sentinels are displayed, along with a summary of their respective phenotypic effects in pathogenic Yersinia. Maintaining the outer membrane (OM) are the RopE-, Cpx-, and Rcs-pathways. (A) Outer membrane protein misfolding initiates digestion of the anti-RpoE factor, RseA, through successive proteolytic actions of the DegS, RseP, and ClpXP proteases. Free RpoE is released into the cytoplasm, and when engaged with core RNA polymerase (RNAP), can establish controlled transcription of a large RpoE-regulon. The Cpx two-component system (B) and the Rcs phosphorelay system (C) both rely upon sensor kinase autophosphorylation (CpxA and RscC, respectively) to initiate the transduction of phosphate through to the cytoplasmic cognate response regulator (CpxR and RcsB, respectively). CpxA activation requires the DegP-dependent release of inhibitory CpxP, while RcsC activation might utilize an RcsF-dependent pathway. Inorganic phosphate can also be donated from unstable high-energy metabolic intermediates. Active phosphorylated response regulators dimerize and in concert with the house-keeping RNAP holoenzyme, target specific responsive promoters to influence transcriptional output. RcsB transcriptional control sometimes requires partners with RcsA. (D) Controlling the integrity of the cytoplasmic membrane (CM) are the phage shock proteins (psp). Secretin complex mislocalization to the cytoplasmic membrane risks dissipating the proton motive force (PMF). This is prevented by the PspB and PspC proteins actively sequestering the anti-PspF factor, PspA, to free up the PspF transcription factor to initiate promoter targeting and transcriptional output by the house-keeping RNAP holoenzyme.
Paper: Environmental Regulation of Yersinia Pathophysiology. Shiyun Chen, et al. Front Cell Infect Microbiol. 2016;6:25. PMC4773443, F4
Pathway figure: Sensing of noxious extracytoplasmic stress by the bacteria envelope of Yersinia
